MNXR102025: Alpha-N-acetylgalactosaminide alpha-2,6-sialyltransferase

Reaction: CMP (MNXM1103302) + DsT antigen (MNXM11408) = CMP-N-acetyl-beta-neuraminate (MNXM1103953) + ST antigen (MNXM12937)
Not balanced or not checked.
Compounds:
- CMP (MNXM1103302; chebi:60377), C9H12N3O8P, charge -2, SMILES NC1=NC(=O)N([C@@H]2O[C@H](COP(=O)([O-])[O-])[C@@H](O)[C@H]2O)C=C1
- DsT antigen (MNXM11408; biggM:dsT_antigen)
- CMP-N-acetyl-beta-neuraminate (MNXM1103953; chebi:57812), C20H29N4O16P, charge -2, SMILES CC(=O)N[C@H]1[C@H]([C@H](O)[C@H](O)CO)O[C@](OP(=O)([O-])OC[C@H]2O[C@@H](N3C=CC(N)=NC3=O)[C@H](O)[C@@H]2O)(C(=O)[O-])C[C@@H]1O
- ST antigen (MNXM12937; biggM:sT_antigen), C25H40N2O18*, charge -1, SMILES [*][C@H]1O[C@H](CO)[C@H](O)[C@H](O[C@@H]2O[C@H](CO)[C@H](O)[C@H](O[C@]3(C(=O)[O-])C[C@H](O)[C@@H](NC(C)=O)C([C@H](O)[C@H](O)CO)O3)[C@H]2O)[C@H]1NC(C)=O

The same reaction in each source database:
- BiGG NS26T2g (Alpha-N-acetylgalactosaminide alpha-2,6-sialyltransferase): H+ + CMP C9H12N3O8P + DsT antigen g = CMP-N-acetylneuraminate + ST antigen g
